Osmoregulated periplasmic glucan (OPG) biosynthesis in Xylella fastidiosa (strain 9a5c)

Class: Glycan metabolism

Member: Glucans biosynthesis protein D, gene opgD (XF_2682), UniProt Q9PA38
  Location: Periplasm
  Function: Probably involved in the control of the structural glucose backbone of osmoregulated periplasmic glucans (OPGs).
Member: Glucans biosynthesis glucosyltransferase H, gene opgH (XF_1623), UniProt Q9PCY1, EC 2.4.1.-
  Location: Cell inner membrane; Multi-pass membrane protein
  Function: Involved in the biosynthesis of osmoregulated periplasmic glucans (OPGs).
  Evidence for the pathway: by sequence model
